MNXR111781: (-)-threo-iso(homo)2-citrate:NAD+ oxidoreductase (decarboxylating)

Reaction: NADH (MNXM10) + 2-oxoheptanedioate (MNXM114286) + CO2 (MNXM13) = (2R,3S)-iso(homo)2citrate (MNXM4151) + NAD(+) (MNXM8)
Mass and charge balanced.
Compounds:
- NADH (MNXM10; chebi:57945), C21H27N7O14P2, charge -2, SMILES NC(=O)C1=CN([C@@H]2O[C@H](COP(=O)([O-])OP(=O)([O-])OC[C@H]3O[C@@H](N4C=NC5=C4N=CN=C5N)[C@H](O)[C@@H]3O)[C@@H](O)[C@H]2O)C=CC1
- 2-oxoheptanedioate (MNXM114286; chebi:72701), C7H8O5, charge -2, SMILES O=C([O-])CCCCC(=O)C(=O)[O-]
- CO2 (MNXM13; chebi:16526), CO2, charge 0, SMILES O=C=O
- (2R,3S)-iso(homo)2citrate (MNXM4151; chebi:72722), C8H9O7, charge -3, SMILES O=C([O-])CCC[C@H](C(=O)[O-])[C@@H](O)C(=O)[O-]
- NAD(+) (MNXM8; chebi:57540), C21H26N7O14P2, charge -1, SMILES NC(=O)C1=CC=C[N+]([C@@H]2O[C@H](COP(=O)([O-])OP(=O)([O-])OC[C@H]3O[C@@H](N4C=NC5=C4N=CN=C5N)[C@H](O)[C@@H]3O)[C@@H](O)[C@H]2O)=C1
EC numbers: 1.1.1; 1.1.1.-

The same reaction in each source database:
- KEGG R08214 ((-)-threo-iso(homo)2-citrate:NAD+ oxidoreductase (decarboxylating)): (-)-threo-Iso(homo)2-citrate + NAD+ <=> 2-Oxopimelate + CO2 + NADH + H+
- MetaCyc R214-RXN: (-)threo-iso(homo)2citrate + NAD+ => 2-oxopimelate + CO2 + NADH
- Rhea 68404: (2R,3S)-iso(homo)2citrate + NAD(+) = 2-oxoheptanedioate + CO2 + NADH
- ModelSEED rxn11745 (1-Hydroxypentane-1,2,5-tricarboxylate:NAD+ oxidoreductase (decarboxylating); 1-Hydroxypentane-1,2,5-tricarboxylate:NAD+ oxidoreductase; R08214): NAD + 1-Hydroxypentane-1,2,5-tricarboxylate = NADH + CO2 + 2-Oxopimelate
- ModelSEED rxn39886 ((-)-threo-iso(homo)2-citrate:NAD+ oxidoreductase (decarboxylating)): NAD + (-)threo-iso(homo)2citrate = NADH + CO2 + 2-Oxopimelate
